Complex: SNARE complex (Stx3, Snap25, Vamp2, Syt1)
Species: Rattus norvegicus
Database: CORUM
Description: SNARE (N-ethylmaleimide-sensitive factor attachment protein receptor) complexes are responsible for membrane fusion in the secretory pathway.
Functions: vesicle fusion; synaptic vesicle transport; synaptic vesicle exocytosis
Cell line: brain
Purification: far western blotting
Reference: PMID 15975093

Subunits (4):
- Stx3 (syntaxin 3): Syntaxin-3
- Syt1 (synaptotagmin 1): Synaptotagmin-1
- Snap25 (synaptosome associated protein 25): Synaptosomal-associated protein 25
- Vamp2 (vesicle-associated membrane protein 2): Vesicle-associated membrane protein 2
